Interferon alpha-10 (gene IFNA10, UniProt P01566, HMDBP14013); also called IFN-alpha-10, Interferon alpha-6L, Interferon alpha-C, LeIF C

Organism: Homo sapiens
Specific function: Produced by macrophages, IFN-alpha have antiviral activities. Interferon stimulates the production of two enzymes: a protein kinase and an oligoadenylate synthetase.
Domains: Interferon (PF00143)

Pathways:
Autoimmune thyroid disease (map05320); Coronavirus disease - COVID-19 (map05171); Cytokine-cytokine receptor interaction (map04060); Cytosolic DNA-sensing pathway (map04623); Epstein-Barr virus infection (map05169); Hepatitis B (map05161); Hepatitis C (map05160); Herpes simplex virus 1 infection (map05168); Human cytomegalovirus infection (map05163); Human immunodeficiency virus 1 infection (map05170); Human papillomavirus infection (map05165); Influenza A (map05164); JAK-STAT signaling pathway (map04630); Kaposi sarcoma-associated herpesvirus infection (map05167); Lipid and atherosclerosis (map05417); Measles (map05162); Natural killer cell mediated cytotoxicity (map04650); Necroptosis (map04217); NOD-like receptor signaling pathway (map04621); PI3K-Akt signaling pathway (map04151); RIG-I-like receptor signaling pathway (map04622); Toll-like receptor signaling pathway (map04620); Tuberculosis (map05152)

Associated metabolites:
Oligoadenylate

Gene Ontology:
Biological process: cytokine-mediated signaling pathway; T cell activation involved in immune response; positive regulation of peptidyl-serine phosphorylation of STAT protein; natural killer cell activation involved in immune response; adaptive immune response; B cell proliferation; type I interferon-mediated signaling pathway; defense response to virus; response to exogenous dsRNA; humoral immune response; blood coagulation; B cell differentiation
Cellular component: extracellular region; extracellular space
Molecular function: cytokine activity; type I interferon receptor binding

References:
PMID 15489334, PMID 15164053, PMID 6163083, PMID 9425112, PMID 2526839